Insulin Signaling as a Therapeutic Target in Glaucomatous Neurodegeneration
Insulin Signaling as a Therapeutic Target in Glaucomatous Neurodegeneration. Sara Al Hussein Al Awamlh, et al. Int J Mol Sci. 2021 May;22(9):4672. PMC8124776, F1

Possible influence of insulin resistance on the pathogenesis of glaucoma. Loss of the insulin signaling pathway reduces activation of Akt pathway. In the RGC, insulin resistance promotes dendritic retraction, mitochondrial dysfunction, tau hyperphosphorylation, and apoptosis. A decrease in insulin signaling in microglia induces the expression of pro-inflammatory mediators. It additionally contributes to vascular dysfunction by causing nitric oxide/endothelin-1 imbalance and endothelial cell apoptosis. In astrocytes, decreased insulin signaling causes depletion of glycogen stores, impairing metabolite redistribution. RGC: Retinal ganglion cell, PI3K: phosphoinositide-3 kinase, Akt: protein kinase B, mTORC: mammalian target of rapamycin complex, Bad: bcl-2 agonist of cell death, GSK3β: glycogen synthase kinase 3- beta, GLUT-4: glucose transporter type 4, NO: nitric oxide, GS: glycogen synthase, IκB: nuclear factor of kappa light polypeptide gene enhancer in B-cells inhibitor, NF-κB: nuclear factor kappa-light-chain-enhancer of activated B cells.
